Assembly of pre-replication complex

Organism: Oryza sativa
Source: Plant Reactome R-OSA-9640882

In G1/S phase, formation of pre-replication complex (Pre-RC) takes place. The first step of the pre-RC assembly is the binding of ORCs to DNA. In presence of ATP (non-hydrolysable) ORCs bind tightly with chromosomal replication origins followed by recruitment of Cdc6, CDT1 and the MCM2-7 heterohexamer onto dsDNA.
PMID: 17556508, 28304073

Part of: G1/S transition

Steps (the source gives no order; links and order are inferred where one step's product is used by another):

Step 1. Binding of ORC at replication origin
ATP + ORC1-6 + origin of replication -> Origin of replication:ORC1-6
Compartment: nucleoplasm
ORC proteins recognize and bind to the origins of replication and recruit other proteins to form the pre-RC (Brasil et al., 2017).
Where:
  ORC1-6 = complex of ORC1, ORC2, ORC3, ORC4, ORC5, ORC6
  Origin of replication:ORC1-6 = complex of ORC1-6, origin of replication
PMID: 17556508, 28304073
Followed by: step 2

Step 2. Recruitment of Cdc6 and CDT1
CDT1 + CDC6 + Origin of replication:ORC1-6 -> ORC:origin:CDT1:Cdc6
Compartment: nucleoplasm
After ORC assembly, other members of the pre-RC use ORC as a landing platform, to which they bind. The recruitment of CDC6 by ORC is the next step in pre-RC assembly, followed by the recruitment of CDT1 (Brasil et al., 2017).
Where:
  CDT1 = any of CDT1 (Os04g0185100), CDT1 (Os10g0489900)
  ORC:origin:CDT1:Cdc6 = complex of CDT1, CDC6, Origin of replication:ORC1-6
PMID: 17556508, 28304073
Followed by: step 3

Step 3. Loading of MCM2-7
MCM2-7 + ATP + ORC:origin:CDT1:Cdc6 -> ADP + Pre-RC + CDT1
Compartment: nucleoplasm
CDC6 and CDT1 proteins act synergistically to load the MCM2-7 complex. MCM loading is the last event in the licensing mechanism. After that, origins are licensed to replicate and any site containing the MCM complex has the potential to form an active DNA replication fork (Brasil et al., 2017).
Where:
  MCM2-7 = complex of MCM2, MCM3, MCM4, MCM5, MCM6 (Os05g0235800), MCM7
  Pre-RC = complex of 2 MCM2-7, ORC1-6, CDC6
PMID: 17556508, 28304073
Followed by: step 2
Leads on, in another pathway, to: Displacement of CDC6 from pre-replication complex (in Activation of pre-replication complex); MCM2-7 mediated fork unwinding (in DNA replication Initiation)

Genes (15): CDC6, MCM2, MCM3, MCM4, MCM5, MCM7, ORC1, ORC2, ORC3, ORC4, ORC5, ORC6, Os04g0185100, Os05g0235800, Os10g0489900